Oscar
Organism: Mus musculus
Protein name: Osteoclast-associated immunoglobulin-like receptor

Ligands in cell-cell communication lists:
- Col1a1 (Collagen alpha-1(I) chain): listed by ConnectomeDB2025; inferred from the human pair; PMID 21841309
- Col1a2 (Collagen alpha-2(I) chain): listed by ConnectomeDB2025; inferred from the human pair; PMID 21841309
- Col2a1 (Collagen alpha-1(II) chain): listed by ConnectomeDB2025; inferred from the human pair; PMID 21841309
- Col3a1 (Collagen alpha-1(III) chain): listed by ConnectomeDB2025; inferred from the human pair; PMID 21841309
- Sftpd (Pulmonary surfactant-associated protein D): listed by ConnectomeDB2025; inferred from the human pair; PMID 25716998